MNXR192628: 6,7-Dimethyl-8-(1-D-ribityl)lumazine:6,7-dimethyl-8-(1-D-ribityl) lumazine 2,3-butanediyltransferase

Reaction: 2-hydroxy-3-oxobutyl phosphate + 5-amino-6-(D-ribitylamino)uracil = 6,7-Dimethyl-8-(1-D-ribityl)lumazine + 2 H(+) + phosphate + 2 H2O
Mass and charge balanced.
Compounds:
- 2-hydroxy-3-oxobutyl phosphate (MNXM1102294; chebi:50606), C4H9O6P, charge 0, SMILES CC(=O)C(O)COP(=O)(O)O
- 5-amino-6-(D-ribitylamino)uracil (MNXM1371813; chebi:15934), C9H16N4O6, charge 0, SMILES NC1=C(NC[C@H](O)[C@H](O)[C@H](O)CO)NC(=O)NC1=O
- 6,7-Dimethyl-8-(1-D-ribityl)lumazine (MNXM1364401; biggM:dmlz), C13H18N4O6, charge 0, SMILES CC1=C(C)N(CC(O)C(O)C(O)CO)C2=NC(=O)NC(=O)C2=N1
- H(+) (MNXM1; mnx:PROTON), H, charge 1, SMILES [H+]
- phosphate (MNXM9; chebi:43474), HO4P, charge -2, SMILES [H]OP(=O)([O-])[O-]
- H2O (WATER; mnx:WATER), H2O, charge 0, SMILES [H]O[H]
EC numbers: 2.5.1.78 (6,7-dimethyl-8-ribityllumazine synthase); 2.5.1.9 (riboflavin synthase)

The same reaction in each source database:
- BiGG DLDLBT (6,7-Dimethyl-8-(1-D-ribityl)lumazine:6,7-dimethyl-8-(1-D-ribityl) lumazine 2,3-butanediyltransferase): 6,7-Dimethyl-8-(1-D-ribityl)lumazine + H+ + 2 H2O H2O + Phosphate = 4-(1-D-Ribitylamino)-5-aminouracil + 3,4-dihydroxy-2-butanone 4-phosphate
- BiGG DMRLMS_h (6,7-dimethyl-8-ribityllumazine synthase): 6,7-Dimethyl-8-(1-D-ribityl)lumazine + 2 H2O H2O + Phosphate = 4-(1-D-Ribitylamino)-5-aminouracil + 3,4-dihydroxy-2-butanone 4-phosphate
- BiGG RBFSa (Riboflavin synthase): 6,7-Dimethyl-8-(1-D-ribityl)lumazine + 2 H2O H2O + Phosphate = 4-(1-D-Ribitylamino)-5-aminouracil + 3,4-dihydroxy-2-butanone 4-phosphate
- BiGG RBFSa_1 (Riboflavin synthase): 6,7-Dimethyl-8-(1-D-ribityl)lumazine + H+ + 2 H2O H2O + Phosphate = 4-(1-D-Ribitylamino)-5-aminouracil + 3,4-dihydroxy-2-butanone 4-phosphate
